vilanterol
Homo sapiens, Comparative Toxicogenomics Database, MeSH C550468

Vilanterol results in increased activity of protein:
- ADRB2 (PMID 34601065)

Effects on cell and tissue processes:
- [vilanterol results in increased activity of ADRB2 protein] which results in increased positive regulation of CREB transcription factor activity, in HEK293 Cells (PMID 34601065)
